Organism: Plasmodium falciparum (isolate CDC / Honduras)

Sub-pathway: L-glutamate 5-semialdehyde from L-ornithine
Step 1 of 1: Ornithine aminotransferase, gene OAT, UniProt Q07805, EC 2.6.1.13
  a 2-oxocarboxylate + L-ornithine = L-glutamate 5-semialdehyde + an L-alpha-amino acid [RHEA:13877]
  L-ornithine + 2-oxoglutarate => L-glutamate 5-semialdehyde + L-glutamate [RHEA:25160]
  Cofactors: pyridoxal 5'-phosphate
  Regulation: Unlike for mammalian OATs, activity is increased by TRX1-mediated reduction of the disulfide bond between Cys-154 and Cys-163. Binding to TRX1 may also induce conformational changes that facilitate substrate binding.
  Location: Cytoplasm
  Evidence for the pathway: by similarity

Pathway: L-proline biosynthesis (amino-acid biosynthesis) in Plasmodium falciparum (isolate CDC / Honduras).
